Compound: 1R-trans-delta4-Tetrahydrocannabinol
KEGG compound C22744
Also called: (9R,10aR)-8,9,10,10a-Tetrahydro-6,6,9-trimethyl-3-pentyl-6H-dibenzo[b,d]pyran-1-ol; (9R,10aR)-delta6a,7-Tetrahydrocannabinol

[Properties]
* Formula: C21H30O2
* Exact mass: 314.2246
* Mol weight: 314.46

[Classification]
* Narcotics and psychotropics in Japan [br08308.html] > Narcotics by Cabinet Order Article 1 (163 substances)

[Cross-references]
* CAS: 59042-44-3
* PubChem: 497620099
